MNXR132422: aspartate transaminase

Reaction: 2-oxoglutarate + L-2-Amino-4-methoxy-4-oxobutanoic acid = 2-Oxo-4-methoxy-4-oxobutanoic acid + L-glutamate
Not balanced or not checked.
Compounds:
- 2-oxoglutarate (MNXM1368744; chebi:16810), C5H4O5, charge -2, SMILES O=C([O-])CCC(=O)C(=O)[O-]
- L-2-Amino-4-methoxy-4-oxobutanoic acid (MNXM168064; sabiorkM:29565)
- 2-Oxo-4-methoxy-4-oxobutanoic acid (MNXM166000; sabiorkM:29564)
- L-glutamate (MNXM741173; chebi:29985), C5H8NO4, charge -1, SMILES [NH3+][C@@H](CCC(=O)[O-])C(=O)[O-]
EC numbers: 2.6.1.1 (aspartate transaminase)

The same reaction in each source database:
- SABIO-RK 13879: 2-Oxoglutarate + L-2-Amino-4-methoxy-4-oxobutanoic acid = L-Glutamate + 2-Oxo-4-methoxy-4-oxobutanoic acid
